# CCR2
Class: G protein-coupled receptor
Family: Chemokine receptors
Genes: human CCR2; mouse Ccr2; rat Ccr2

Ligands:
- Endogenous: CCL11 [CCL11] (agonist, partial agonist; pIC50 7.1-7.7; human; PMID 12554737, 15207250)
- Endogenous: CCL13 [CCL13] (agonist, full agonist; pIC50 8.6-8.7; human; PMID 9276730, 12554737)
- Endogenous: CCL16 [CCL16] (agonist, full agonist, non-selective; human)
- Endogenous: CCL2 [CCL2] (agonist, full agonist; pIC50 9.3-10.2; human; PMID 9276730, 9346309, 12554737, 15207250, 10770925)
- Endogenous: CCL7 [CCL7] (agonist, full agonist; pIC50 8.4-8.7; human; PMID 9276730, 9346309, 12554737)
- Endogenous: CCL8 [CCL8] (agonist, full agonist; pIC50 8.6; human; PMID 12554737)
- Endogenous: CCL24 [CCL24] (antagonist; pIC50 6.2; human; PMID 15207250)
- Endogenous: CCL26 [CCL26] (antagonist, selective; pIC50 8.5; human; PMID 15207250)
- HIV-Tat (agonist; human)
- HIV-Tat (agonist, full agonist; pIC50 8.3; human; PMID 9789057)
- [125I]CCL2 (human) (agonist, full agonist; human)
- [125I]CCL7 (human) (agonist; human)
- vCCL4 (agonist, full agonist; pIC50 7.1; human; PMID 12554737)
- AZD2423 (allosteric modulator, negative; pIC50 8.6; human)
- CCR2-RA-[R] (allosteric modulator, antagonist; pIC50 5.3; human)
- JNJ-27141491 (allosteric modulator, antagonist; pIC50 7.0; human; PMID 18599682)
- compound 39 [PMID: 31742400] (allosteric modulator, antagonist; pKi 8.8; human; PMID 31742400)
- BMS-681 (antagonist, selective; pIC50 9.1; human; PMID 25893046)
- BMS-741672 (antagonist; pIC50 9.0; human; PMID 30891130)
- BMS-753426 (antagonist; pIC50 8.6; human; PMID 34141082)
- GSK Compound 34 (antagonist, selective; pKi 7.6; human)
- INCB3284 (antagonist, selective; pIC50 8.4; human; PMID 24900329)
- INCB3344 (antagonist; pIC50 8.0; mouse; PMID 16210643)
- INCB8761 (antagonist, selective; pIC50 8.3; human; PMID 24900280)
- MC148R (antagonist; pIC50 8.8; human; PMID 9600978)
- MK-0812 (antagonist; pIC50 8.4; monkey; PMID 19913021)
- PF-04634817 (antagonist; pIC50 8.4; human)
- RS-102895 (antagonist; pIC50 6.3; human; PMID 10770925)
- RS-136270 (antagonist; pIC50 8.5; human; PMID 10770925)
- RS-504393 (antagonist; pKi 6.7; human; PMID 12954060)
- SB-282241 (antagonist; pKi 7.0; human; PMID 12954060)
- TAK-779 (antagonist; pKi 7.2; human; PMID 12954060)
- TAK-779 (antagonist; pKi 8.2; human; PMID 12954060, 10318947)
- Teijin-lead_cmp_5 (antagonist; pKi 6.5; human; PMID 12954060)
- ilacirnon (antagonist; pIC50 8.3; human)
- vMIP-II (antagonist; pIC50 9.1; human; PMID 9287217)
- plozalizumab (antibody, binding, selective; pEC50 9.7; human)